formononetin conjugates interconversion

Organisms with evidence: Cicer arietinum, Glycine max
Source: MetaCyc

Identifier: PWY-2904
Pathway class: Isoflavonoid Phytoalexin Biosynthesis; Isoflavonoid Biosynthesis; Metabolite Interconversion
Part of: superpathway of formononetin derivative biosynthesis
Linked pathways: formononetin -> formononetin biosynthesis
Expected taxonomic range: Fabaceae
Expected taxonomic range: Fabaceae
References: PMID 11730862, 6497385, 6639051

Summary:
Malonyl glucosides have been frequently overlooked due to their lability and inadequate isolation procedures. Numerous N-and O-malonyl conjugates have been reported in different plant species, including isoflavones, isoflavanones and isoflavonoids but also xenobiotics, D-amino acids and the ethylene precursor 1-aminocyclopropane-1-carboxylic acid.

The latter are considered to be detoxification products [PMID 6497385], whereas the former may serve as pools for the release of free aglycons. Released isoflavones can be either incorporated into the biosynthetic pathway of phytoalexins or act as phytoanticipins [PMID 11730862].

The finding that isoflavone conjugates are sometimes constitutively present in considerable amounts in legumes [Graham91], support such a possible role as preformed toxins (phytoanticipins).

Glucosides and malonyl glucosides of isoflavones, such as biochanin A and formononetin and further metabolic derivatives (e.g. cicerin, medicarpin) are exclusively located in the vacuole [Mackenbrock92] and it has been speculated, that acylation of these compounds could precede and facilitate their transport through the tonoplast [PMID 6639051].

Steps:
1. ononin + malonyl-CoA => formononetin-7-O-glucoside-6''-malonate + coenzyme A (EC 2.3.1.115; RXN-4762)
   enzyme: isoflavone-7-O-glucoside-6''-O-malonyltranferase, gene not recorded
   follows step 2, 4
2. formononetin-7-O-glucoside-6''-malonate + H2O => H+ + malonate + ononin (RXN-4763)
   enzyme: isoflavone-7-O-glucoside-6''-O-malonate malonyltransferase, gene not recorded; activated by citrate, D-threo-isocitrate, malonate, succinate; inhibited by Hg2+, p-hydroxymercuribenzoate
3. ononin + H2O => formononetin + D-glucopyranose (EC 3.2.1.62; RXN-4764)
   enzyme: isoflavone-7-O-glucoside β-glucosidase, gene not recorded; inhibited by Hg2+
   enzyme: isoflavone-7-O-glucoside β-glucosidase, gene not recorded
   follows step 4
4. UDP-α-D-glucose + formononetin => H+ + ononin + UDP (EC 2.4.1.170; RXN-4761)
   enzyme: isoflavone-7-O-glucosyltransferase, gene not recorded
